APLF (Homo sapiens): relations recorded in PhosphoSitePlus

APLF has its phosphorylation controlled by ATM [PMID 17507382, 18077224].